Pathway figure: Manipulation of Meiotic Recombination to Hasten Crop Improvement
Paper: Manipulation of Meiotic Recombination to Hasten Crop Improvement. Ian Fayos, et al. Biology (Basel). 2022 Mar;11(3):369. PMC8945028, F2
Possible Homo sapiens genes, matched automatically to the figure's text: SPO11, DMC1, RAD51, MSH2, MUS81

Caption: A simplified view of pathways for repairing Meiotic Chromosomal Double-Strand Breaks (DSB) and their modulation by altering key regulatory genes. Meiotic recombination is initiated within the mother cells of microspores and megaspores by the self-induction during the prophase of the first division of meiosis of several hundreds of DNA DSBs by the SPO11 complex. Occurrence DSBs trigger the pairing of homologous chromosomes (blue and red bars). In the current model of DSB-associated DNA synthesis, the CO formation pathway proceeds mainly in repairing the DSB by homologous recombination using an intact chromatid of the paired homologous chromosome as a template. This pathway is initiated by the invasion of the 3′ end of a single end of the DSB which initiates DNA synthesis on the homologous DNA molecule. The capture of the second end of the double-stranded break facilitates further synthesis using the 3′ end on the other side of the break. A specific joint molecule structure linking the 4 strands of the 2 homologous chromosomes, the double Holliday junction (dHJ) is formed. The resolution of this structure usually leads to a reciprocal exchange of large DNA segments between two chromatids of the homologous chromosomes, the cross-over. This major pathway (class I) accounting for 90% of CO formation is called the ZMM (ZIP1-4, MSH4/5, and MER3) pathway. Other repair pathways pass through a variety of recombination intermediates that may mature in a minority way (10% in Arabidopsis) in so-called class II COs through MUS81 but mainly form non-COs, which can lead to gene conversions. Neosynthesized DNA appears in pink.
